Complex: PDGF receptor alpha-beta - PDGF-CC complex
Organism: Mus musculus
Complex Portal accession: CPX-2913
Also called: PDGFRA-PDGFRB-PDGFC heterotetramer; PDGFRA-PDGFRB-PDGFC complex; PDGFR alpha-beta - PDGF-CC heterotetramer; PDGFR alpha-beta - PDGF-CC complex; PDGF receptor alpha-beta - PDGF-CC heterotetramer
Assembly: Heterotetramer

Platelet-derived growth factor (PDGF) receptors alpha and beta (PDGFRalpha-beta) that are activated by their bound ligand, PDGF C-chain. PDGFRalpha-beta is a tyrosine-protein kinase that acts as a cell-surface receptor for PDGFC, and its related B- and D-chains, PDGFB (P31240) and PDGFD (Q925I7). It autophosphorylates on multiple tyrosines upon ligand binding initiating several signalling cascades and phosphorylation of downstream targets. Is a potent mitogen for cells of mesenchymal origin. Plays an essential role in the regulation of embryonic development, cell proliferation, cell migration, survival and chemotaxis. Required for normal skeleton formation during embryonic development, especially for normal development of the craniofacial skeleton and for normal development of the palate. Required for normal skin morphogenesis during embryonic development. Plays an important role in wound healing, where it appears to be involved in three stages: inflammation, proliferation and remodeling. Plays an important role in angiogenesis and blood vessel development. Involved in fibrotic processes, in which transformation of interstitial fibroblasts into myofibroblasts plus collagen deposition occurs. The CUB domain has mitogenic activity in coronary artery smooth muscle cells, suggesting a role beyond the maintenance of the latency of the PDGF domain. In the nucleus, PDGFC seems to have additional function.

Properties: Heterotetramer, consisting of a dimeric ligand, PDGF-CC (CPX-2909), and two receptor subunits, PDGFRalpha and PDGFRbeta, that dimerise upon ligand binding.

Gene Ontology: platelet-derived growth factor receptor binding (GO:0005161); platelet-derived growth factor receptor-beta signaling pathway (GO:0035791); growth factor activity (GO:0008083); platelet-derived growth factor receptor-ligand complex (GO:1990270); platelet-derived growth factor receptor-alpha signaling pathway (GO:0035790); platelet-derived growth factor alpha-receptor activity (GO:0005018); platelet-derived growth factor beta-receptor activity (GO:0005019); peptidyl-tyrosine autophosphorylation (GO:0038083)

Components:
1. Pdgfrb (Platelet-derived growth factor receptor beta, UniProt P05622), 1 copy
2. Pdgfra (Platelet-derived growth factor receptor alpha, UniProt P26618), 1 copy
3. Pdgfc (Platelet-derived growth factor C, UniProt Q8CI19), 2 copies

EC: 2.7.10.1
ChEMBL targets: CHEMBL2096980
Evidence: biological system reconstruction evidence based on homology evidence used in manual assertion (ECO:0005610)
References: PMID 15207811, PMID 16279938, PMID 10806482, PMID 11297552